ATM signaling
Homo sapiens pathway, WikiPathways WP2516
Classified as: aging pathway; altered DNA repair pathway; ataxia telangiectasia; ataxia telangiectasia-mutated (ATM) signaling pathway; altered apoptotic cell death pathway

Ataxia-telangiectasia (A-T) is a highly pleiotropic, autosomal recessive disease that leads to multisystem defects and has an intricate cellular phenotype, all linked to the functional inactivation of a single gene. Extensive research on the phenotype and the recent discovery and cloning of the responsible gene point to a defect as a central biochemical locus which links several signal transduction pathways that operate under stress as well as in normal physiological conditions.

Ataxia is the first symptom in all patients and is predominantly truncal, first manifested in swaying of the head and trunk on standing and even sitting. Truncal ataxia precedes appendicular cerebellar disease. In the first years of life, certain manifestations are present such as dysarthria, muscular hypotonia, the slow initiation and performance of all voluntary movements, characteristic hypotonic facies and postures, and drooling. Dyssynergia and intention tremor of the upper extremities become a major feature after the fifth year of life. The tendon reflexes are diminished or lost, but may be normal or even hyperactive in the early stages. All these observations show a clear ataxia of cerebellar type, initially of station and gait, and later of intention. Early observations of brains from patients with A-T showed neurodegenerative changes, particularly in the Purkinje and granular cells of the cerebellum. Neuronal degeneration is also present in the brainstem, and dentate and olivary nuclei atrophy. Neuronal loss occurs in the substantial nigra and oculomotor nuclei, dorsal root ganglia, and degenerative changes are evident in spinal motor neurons, and dorsal root and sympathetic motor neurons. Moreover, multiple abnormalities in Purkinje cell development have been observed in an Atm-deficient mouse model. Misplaced Purkinje cells have been observed in both the granular and molecular cell layers. In addition, Purkinje cell dendrites tend to grow laterally instead of extending towards the surface of the cerebellum.

ATM (for Ataxia-telangiectasia mutated) has been located by restriction-fragment length polymorphism in the chromosome 11, location: 108,093,211-108,239,829. Interestingly, the site of ATM is the same or adjacent to the region occupied by CD3 (Antigen, Delta subunit), THY1 (T-Cell antigen), and NCAM (Cell Adhesion Molecule, Neural, 1) genes, all of which are members of the immunoglobulin-gene superfamily and consequently may be subject to the same defect that afflicts the T-cell receptor and immunoglobulin molecules in A-T. The ATM gene presents an open reading frame (ORF) of 9,165 kb cDNA and is constituted by 66 exons spread over 150 kb of genomic DNA which has a transcript of 12 kb. The ORF of this transcript predicts a 370-kDa protein composed of 3056 amino acids. Over 300 mutations have been found in A-T patients, distributed across the full length (150 kb of genomic DNA) of the ATM gene.

Sequence homology indicates that the atm gene product falls into a family of proteins that are related to the catalytic subunit of phosphatidylinositol 3-kinase (PI 3-kinase). This family includes TEL1, MEC1, TOR1, and TOR2 of the budding yeast Saccharomyces cerevisiae, RAD3 of the fission yeast Schizosaccharomyces pombe, and MEI-41 of Drosophila melanogaster. The mammalian family member most closely related to ATM is the ATR/FRP1 protein and, like its yeast homologs, it mediates cellular responses to unreplicated or damaged DNA. In humans the PI 3-kinase family includes the catalytic subunit of the DNA-dependent protein kinase (DNA-PKcs) and FRAP. These sequence homologies appear to reflect functional homology because many of the PI 3-kinase family members are involved in DNA repair, recombination and cell cycle control. Despite the resemblance to lipid kinases, members of this family, including ATM, possess a serine/threonine protein kinase activity, which is wortmannin sensitive.

ATM phosphoprotein is ubiquitously expressed and predominantly found in nuclei of proliferating cells, but subcellular fractionation and immunofluorescence revealed that 10-20% of the protein is present in cytoplasmic vesicles, including peroxisomes and endosomes and a prominent cytoplasmic fraction in mouse oocytes. ATM is endosome-bound in mouse neurons, suggesting molecular sorting of the protein occurs in the cytoplasm. In Purkinje cells, distribution of ATM protein is primarily in cytoplasm, and this may be related to the differentiation state of the cells. ATM mRNA is present in all human and mouse tissues. In situ hybridization shows that ATM mRNA is expressed throughout the whole mouse embryo. Furthermore, ATM has been associated with beta-adaptin in lymphoblast vesicles indicating that it may play a role in intracellular vesicle and/or protein transport mechanisms. No obvious nuclear localization signals have been detected in ATM. Neither an ectopically expressed N-terminal fragment of the protein nor a C-terminal fragment is capable of entering the nucleus.

Interactions (the order is not curated; it follows the arrows of the diagram):
1. [DNA DAMAGE] stimulates ATM
2. ATM stimulates BID
3. ATM stimulates ATM
4. ATM stimulates RAD9A
5. ATM stimulates ATF2
6. ATM stimulates CREB1
7. ATM stimulates AP3B2
8. ATM stimulates MDM2
9. ATM stimulates FANCD2
10. ATM stimulates BRCA1
11. ATM stimulates MDC1
12. ATM stimulates TP53
13. ATM stimulates CHEK2
14. ATM stimulates CHEK2 (CHEK1)
15. ATM stimulates IKBA (NFKBIA)
16. ATM stimulates ABL (ABL1)
17. BID -> [Cell cycle checkpoint activation] (dashed line)
18. ATM stimulates SMC1A
19. SMC1A => [DNA repair] (dashed line)
20. RAD9A => [Cell cycle checkpoint activation] (dashed line)
21. ATF2 stimulates H2AX
22. H2AX => [DNA repair] (dashed line)
23. CREB1 => Cell survival (dashed line)
24. AP3B2 => Synaptic vesicle transport (dashed line)
25. MDM2 stimulates TP53
26. TP53 => [Apoptosis] (dashed line)
27. TP53 => [Senescence] (dashed line)
28. TP53 stimulates GADD45A
29. TP53 stimulates CDKN1A
30. TP53 -| CCNB1
31. TP53 -| CDK1
32. GADD45A -| CDK1
33. CDK1 -> [G2/M checkpoint arrest] (dashed line)
34. CDKN1A -| CDK1
35. CDKN1A -| CCNE1:CDK2 complex
36. CCNE1:CDK2 complex -> [G1/S checkpoint arrest] (dashed line)
37. CCNB1 stimulates CDK1
38. FANCD2 => [S phase arrest] (dashed line)
39. BRCA1 => [DNA repair] (dashed line)
40. MDC1 stimulates CHEK2
41. CHEK2 stimulates TP53
42. CHEK2 stimulates CDC25A
43. CHEK2 stimulates MDM4
44. CHEK2 stimulates CDC25C
45. CDC25A -| CDK2
46. CDK2 stimulates CDK2
47. CDK2 => [S phase progression] (dashed line)
48. CDC25C -| CDC2 (CDK1)
49. CDC2 (CDK1) => [G2/M transition] (dashed line)
50. CHEK2 (CHEK1) stimulates PIDD (PIDD1)
51. CHEK2 (CHEK1) -| TLK1
52. CHEK2 (CHEK1) stimulates CDC25C
53. PIDD (PIDD1) -| NEMO (IKBKG):RIP1 (RIPK1) complex
54. PIDD (PIDD1) stimulates NEMO (IKBKG):RIP1 (RIPK1) complex
55. PIDD (PIDD1) stimulates RAIDD (CRADD)
56. NEMO (IKBKG):RIP1 (RIPK1) complex -> Cell survival (dashed line)
57. RAIDD (CRADD) stimulates Caspase 2 (CASP2)
58. Caspase 2 (CASP2) -> [Cell death] (dashed line)
59. TLK1 => [S phase progression] (dashed line)
60. IKBA (NFKBIA) => [NF kappa B pathway] (dashed line)
61. ABL (ABL1) stimulates TP73
62. ABL (ABL1) stimulates MAPK9
63. ABL (ABL1) stimulates RAD51
64. TP73 => [Apoptosis] (dashed line)
65. MAPK9 stimulates JUN
66. JUN => Cell survival (dashed line)
67. RAD51 => ([DNA repair], [Recombination]) (dashed line)
68. STRUCTURAL CHANGE OF CHROMATIN stimulates TP53BP1
69. TP53BP1 stimulates ATM
70. RAD50:MRE11:NBS1 (NBN) complex stimulates MRE11:NBS1 (NBN):RAD50 complex
71. RAD50:MRE11:NBS1 (NBN) complex stimulates ATM
72. ATM is linked to ATM
73. MDM4:MDM2 complex => MDMX ubiquitination and degradation (dashed line)

Genes and proteins (40): CHEK2, CDC25A, CCNB1, GADD45A, CREB1, CDKN1A, TP73, IKBKG, CDC25C, SMC1A, AP3B2, CDK1, ATM, H2AX, RAD9A, PIDD1, RAD51, TLK1, NFKBIA, RIPK1, CCNE1, ABL1, CHEK1, BRCA1, MAPK9, FANCD2, MDM4, TP53, MDM2, CDK2, MDC1, CRADD, CASP2, ATF2, BID, JUN, TP53BP1, MRE11, NBN, RAD50

Linked pathways: DNA repair; Apoptosis; G2/M transition; Cell death; Senescence; S phase arrest; NF kappa B pathway; G2/M checkpoint arrest; S phase progression; G1/S checkpoint arrest; Cell cycle checkpoint activation; DNA DAMAGE; Recombination
Diagram labels: Activation; Legend; IR radiation; MRN complex; Inactive dimer
Notes on components:
- CHEK2: "Chk2" originally
- CCNB1: "Cyclin B" originally
- CDKN1A: "p21" originally
- ABL (ABL1): "c-Abl" originally
- CHEK2 (CHEK1): "Chk1" originally
- MAPK9: "SAPK (MAPK9)" originally
- MDM4: "MDMX (MDM4)" originally
- JUN: "c-Jun" originally
Literature for components:
- CHEK2: PMID 21034966, 19230643, 18796370, 18508566, 18075314, 16998506, 16314342
- CCNB1: PMID 22084390, 16397206, 11089869, 10582242, 8948422
- GADD45A: PMID 22150313, 18760377, 17611403, 15603758, 12214253, 12171872
- CREB1: PMID 2142119
- CDKN1A: PMID 21593588, 21722344, 9418909, 8939883, 10037143, 10362249
- TP73: PMID 21903324, 21391908, 17626635, 15254416, 11859406, 11595834
- NEMO (IKBKG): PMID 21187855, 22435563
- CDC25C: PMID 22263797, 19364923, 19075564, 19075563, 16682204, 12963843
- SMC1A: PMID 23638217
- [Apoptosis]: PMID 7787878, 7587079, 7948950, 7672812, 7606818, 7554031, 8533012, 8533157, 10887490, 8617251
- [G2/M transition]: PMID 18368919
- CDK1: PMID 19683496, 20465793, 18497029, 17581279, 14593728, 12045216
- ATM: PMID 9735376, 9363685, 11665719, 10673629, 9108147, 8782982
- H2AX: PMID 22704343, 20493860, 19707781, 18804552, 17622968, 12963833
- RAD9A: PMID 23788429, 20305300
- PIDD (PIDD1): PMID 22854598, 23238565, 22980457, 17151078, 16360037, 16360026
- RAD51: PMID 21807066, 18243065, 16398215, 15902993, 15723711, 15670890, 14599770, 10526213, 9466696
- TLK1: PMID 18940270, 12660173, 10092119
- CDC2 (CDK1): PMID 21535261, 2147521, 1535095, 16258277, 12726855
- IKBA (NFKBIA): PMID 10340377, 8666399
- RIP1 (RIPK1): PMID 22038529, 20354226, 17301840
- CCNE1: PMID 15147722, 15082921
- ABL (ABL1): PMID 22761618, 15865930, 15686624, 10713716
- CHEK2 (CHEK1): PMID 21034966, 20813042, 20023404, 19400965, 18424430, 15483403
- BRCA1: PMID 23802008, 23747889, 23519070, 23388117, 23200932, 22991823, 22522501
- MAPK9: PMID 15496581, 9681884
- [Cell death]: PMID 9261102, 11832478, 20158568
- FANCD2: PMID 22160080, 19686080, 21089513, 18047734, 16115458, 15136767
- [Senescence]: PMID 23425920, 23296650, 22588366, 22265392, 22073591, 19586837, 19181515
- MDM4: PMID 23303139, 23150759, 23002429, 22410433, 17251377, 16082221, 21541195
- TP53: PMID 22911014, 23717325, 23416979, 23263379
- MDM2: PMID 15254433, 15254415, 23308042, 23208375, 23150753, 20679392
- CDK2: PMID 20445224, 16258277, 12726855, 12214244, 8301538, 1653904
- MDC1: PMID 21326949, 23554604, 20224865, 16101442
- RAIDD (CRADD): PMID 22515271, 19582216, 19125251, 16183742, 15947787, 8985253
- [NF kappa B pathway]: PMID 22435563, 22435546, 22435545, 21196225
- Caspase 2 (CASP2): PMID 23808152, 22075987, 20158568, 20061149, 19890334, 19581929, 19023332, 15865942, 12655298
- ATF2: PMID 22260696, 18677098, 17935492
- [DNA repair]: PMID 22743550, 21737170, 21329706, 20004154, 7488937
- BID: PMID 12207176, 16582605
- TP53BP1: PMID 16024119
- [Cell cycle checkpoint activation]: PMID 22083606, 21963855, 20515729, 20006736, 16903208
- [DNA DAMAGE]: PMID 23721719, 23239948, 23070009, 22844074
References:
- Lee JM et al. (1995) Apoptosis, cancer and the p53 tumour suppressor gene. Cancer Metastasis Rev. PMID 7554031
- Troy CM et al. (2003) Caspase-2 redux. Cell Death Differ. PMID 12655298
- McCoy F et al. (2012) Janus-faced PIDD: a sensor for DNA damage-induced cell death or survival? Mol Cell. PMID 22980457
- Wang Q et al. (2006) RAIDD is required for apoptosis of PC12 cells and sympathetic neurons induced by trophic factor withdrawal. Cell Death Differ. PMID 15947787
- Zhang J et al. (2011) RIP1-mediated regulation of lymphocyte survival and death responses. Immunol Res. PMID 22038529
- Zgheib O et al. (2005) ATM signaling and 53BP1. Radiother Oncol. PMID 16024119
- Rosen EM (2013) BRCA1 in the DNA damage response and at telomeres. Front Genet. PMID 23802008
- Pines J (1995) Cyclins and cyclin-dependent kinases: a biochemical view. Biochem J. PMID 8948422
- Gotz C et al. (1996) p53: DNA damage, DNA repair, and apoptosis. Rev Physiol Biochem Pharmacol. PMID 8533012
- Savitsky K et al. (1997) Ataxia-telangiectasia: structural diversity of untranslated sequences suggests complex post-transcriptional regulation of ATM gene expression. Nucleic Acids Res. PMID 9108147
- Bock FJ et al. (2013) Loss of PIDD limits NF-kB activation and cytokine production but not cell survival or transformation after DNA damage. Cell Death Differ. PMID 23238565
- Bisso A et al. (2011) p73 as a pharmaceutical target for cancer therapy. Curr Pharm Des. PMID 21391908
- Sutherland RL et al. (2004) Cyclins and breast cancer. J Mammary Gland Biol Neoplasia. PMID 15082921
- Rotman G et al. (1998) ATM: from gene to function. Hum Mol Genet. PMID 9735376
- Williams GJ et al. (2010) Mre11-Rad50-Nbs1 conformations and the control of sensing, signaling, and effector responses at DNA double-strand breaks. DNA Repair (Amst). PMID 21035407
- Hildesheim J et al. (2002) Gadd45a: an elusive yet attractive candidate gene in pancreatic cancer. Clin Cancer Res. PMID 12171872
- Lindqvist A et al. (2009) The decision to enter mitosis: feedback and redundancy in the mitotic entry network. J Cell Biol. PMID 19364923
- Levav-Cohen Y et al. (2005) C-Abl as a modulator of p53. Biochem Biophys Res Commun. PMID 15865930
- McCool KW et al. (2012) DNA damage-dependent NF-kB activation: NEMO turns nuclear signaling inside out. Immunol Rev. PMID 22435563
- Shahbazi J et al. (2013) Tumor Protein 53-Induced Nuclear Protein 1 Enhances p53 Function and Represses Tumorigenesis. Front Genet. PMID 23717325
- Maugeri-Sacca  M et al. (2012) DNA damage repair pathways in cancer stem cells. Mol Cancer Ther. PMID 22844074
- Zhivotovsky B et al. (2005) Caspase-2 function in response to DNA damage. Biochem Biophys Res Commun. PMID 15865942
- Zhang J (2013) The role of BRCA1 in homologous recombination repair in response to replication stress: significance in tumorigenesis and cancer therapy. Cell Biosci. PMID 23388117
- Chiarugi V et al. (1994) Apoptosis and the cell cycle. Cell Mol Biol Res. PMID 7787878
- Festjens N et al. (2007) RIP1, a kinase on the crossroads of a cell's decision to live or die. Cell Death Differ. PMID 17301840
- Egloff AM et al. (2006) Cyclin B1 and other cyclins as tumor antigens in immunosurveillance and immunotherapy of cancer. Cancer Res. PMID 16397206
- Williams RS et al. (2007) Mre11-Rad50-Nbs1 is a keystone complex connecting DNA repair machinery, double-strand break signaling, and the chromatin template. Biochem Cell Biol. PMID 17713585
- Klein HL (2008) The consequences of Rad51 overexpression for normal and tumor cells. DNA Repair (Amst). PMID 18243065
- Henning W et al. (2003) Homologous recombination and cell cycle checkpoints: Rad51 in tumour progression and therapy resistance. Toxicology. PMID 14599770
- Tsai LH et al. (1991) Isolation of the human cdk2 gene that encodes the cyclin A- and adenovirus E1A-associated p33 kinase. Nature. PMID 1653904
- Oren M (1994) Relationship of p53 to the control of apoptotic cell death. Semin Cancer Biol. PMID 7948950
- Sedukhina A et al. (2012) [BRCA1 and DNA damage response]. Seikagaku. PMID 22991823
- Shalom S et al. (1999) Tlk, a novel evolutionarily conserved murine serine threonine kinase, encodes multiple testis transcripts. Mol Reprod Dev. PMID 10092119
- Arthur LM et al. (2011) The role of p21 in regulating mammalian regeneration. Stem Cell Res Ther. PMID 21722344
- Yasuda H et al. (1993) [The characterization of human cdc2 kinase and CDK2]. Yakugaku Zasshi. PMID 8301538
- Shiloh Y et al. (2001) ATM: genome stability, neuronal development, and cancer cross paths. Adv Cancer Res. PMID 11665719
- Vispe S et al. (1997) Mammalian Rad51 protein: a RecA homologue with pleiotropic functions. Biochimie. PMID 9466696
- Nagathihalli NS et al. (2011) RAD51 as a potential biomarker and therapeutic target for pancreatic cancer. Biochim Biophys Acta. PMID 21807066
- Greer Card DA et al. (2010) Rad9A is required for G2 decatenation checkpoint and to prevent endoreduplication in response to topoisomerase II inhibition. J Biol Chem. PMID 20305300
- Zhang XF et al. (2009) [Aging or tumor: the crosstalk between telomerase and p53]. Yi Chuan. PMID 19586837
- Heintz N (1996) Ataxia telangiectasia: cell signaling, cell death and the cell cycle. Curr Opin Neurol. PMID 8782982
- Mladenov E et al. (2011) Induction and repair of DNA double strand breaks: the increasing spectrum of non-homologous end joining pathways. Mutat Res. PMID 21329706
- Hershko A (1999) Mechanisms and regulation of the degradation of cyclin B. Philos Trans R Soc Lond B Biol Sci. PMID 10582242
- Shaul Y (2000) c-Abl: activation and nuclear targets. Cell Death Differ. PMID 10713716
- Meuth M (2010) Chk1 suppressed cell death. Cell Div. PMID 20813042
- Rosemary Siafakas A et al. (2009) Growth arrest and DNA damage-45 alpha (GADD45alpha). Int J Biochem Cell Biol. PMID 18760377
- Wade M et al. (2013) MDM2, MDMX and p53 in oncogenesis and cancer therapy. Nat Rev Cancer. PMID 23303139
- Ito CY et al. (1995) Structure and evolution of the human IKBA gene. Genomics. PMID 8666399
- Yuan J et al. (2010) Focus on histone variant H2AX: to be or not to be. FEBS Lett. PMID 20493860
- Kawabata M et al. (2005) Role of recA/RAD51 family proteins in mammals. Acta Med Okayama. PMID 15902993
- Verheij M et al. (1998) The role of the stress-activated protein kinase (SAPK/JNK) signaling pathway in radiation-induced apoptosis. Radiother Oncol. PMID 9681884
- Perona R et al. (2008) Role of CHK2 in cancer development. Clin Transl Oncol. PMID 18796370
- Kumar S (2009) Caspase 2 in apoptosis, the DNA damage response and tumour suppression: enigma no more? Nat Rev Cancer. PMID 19890334
- Matsushita N et al. (2009) [Fanconi anemia and DNA-damage response network]. Tanpakushitsu Kakusan Koso. PMID 21089513
- Miyamoto S (2011) Nuclear initiated NF-kB signaling: NEMO and ATM take center stage. Cell Res. PMID 21187855
- Bouchier-Hayes L et al. (2012) Caspase-2: the orphan caspase. Cell Death Differ. PMID 22075987
- Smith J et al. (2010) The ATM-Chk2 and ATR-Chk1 pathways in DNA damage signaling and cancer. Adv Cancer Res. PMID 21034966
- Kronja I et al. (2011) Translational regulation of the cell cycle: when, where, how and why? Philos Trans R Soc Lond B Biol Sci. PMID 22084390
- Evan GI et al. (2009) Cellular senescence: hot or what? Curr Opin Genet Dev. PMID 19181515
- Berube C et al. (2005) Apoptosis caused by p53-induced protein with death domain (PIDD) depends on the death adapter protein RAIDD. Proc Natl Acad Sci U S A. PMID 16183742
- Lam MH et al. (2004) Chk1 versus Cdc25: chking one's levels of cellular proliferation. Cell Cycle. PMID 15483403
- Wu D et al. (2007) PIDD: database for Protein Inter-atomic Distance Distributions. Nucleic Acids Res. PMID 17151078
- Zhan Q (2005) Gadd45a, a p53- and BRCA1-regulated stress protein, in cellular response to DNA damage. Mutat Res. PMID 15603758
- Tchou WW et al. (1996) Novel form of p21(WAF1/CIP1/SDI1) protein in phorbol ester-induced G2/M arrest. J Biol Chem. PMID 8939883
- Cabannes E et al. (1999) Mutations in the IkBa gene in Hodgkin's disease suggest a tumour suppressor role for IkappaBalpha. Oncogene. PMID 10340377
- Goodarzi AA et al. (2013) The repair and signaling responses to DNA double-strand breaks. Adv Genet. PMID 23721719
- Gross A (2006) BID as a double agent in cell life and death. Cell Cycle. PMID 16582605
- Enders GH (2008) Expanded roles for Chk1 in genome maintenance. J Biol Chem. PMID 18424430
- Shadfan M et al. (2012) MDM2 and MDMX: Alone and together in regulation of p53. Transl Cancer Res. PMID 23002429
- Kaldis P et al. (2005) Cell cycle sibling rivalry: Cdc2 vs. Cdk2. Cell Cycle. PMID 16258277
- Groth A et al. (2003) Human Tousled like kinases are targeted by an ATM- and Chk1-dependent DNA damage checkpoint. EMBO J. PMID 12660173
- Yang C et al. (2009) RAIDD expression is impaired in multidrug resistant osteosarcoma cell lines. Cancer Chemother Pharmacol. PMID 19125251
- Porter LA et al. (2003) Cyclin B1 and CDK1: nuclear localization and upstream regulators. Prog Cell Cycle Res. PMID 14593728
- Johnson N et al. (2009) Cdk1 participates in BRCA1-dependent S phase checkpoint control in response to DNA damage. Mol Cell. PMID 19683496
- Yang XH et al. (2006) Checkpoint and coordinated cellular responses to DNA damage. Results Probl Cell Differ. PMID 16903208
- Iijima K et al. (2008) Dancing on damaged chromatin: functions of ATM and the RAD50/MRE11/NBS1 complex in cellular responses to DNA damage. J Radiat Res. PMID 18772547
- Smits VA et al. (2010) Mechanisms of ATR-mediated checkpoint signalling. Front Biosci. PMID 20515729
- Finn K et al. (2012) Eukaryotic DNA damage checkpoint activation in response to double-strand breaks. Cell Mol Life Sci. PMID 22083606
- Doree M et al. (2002) From Cdc2 to Cdk1: when did the cell cycle kinase join its cyclin partner? J Cell Sci. PMID 12045216
- Medema RH et al. (2012) Checkpoint control and cancer. Oncogene. PMID 21963855
- Leonard CJ et al. (1995) The role of p53 in cell-cycle control and apoptosis: implications for cancer. Important Adv Oncol. PMID 7672812
- Soulier J (2011) Fanconi anemia. Hematology Am Soc Hematol Educ Program. PMID 22160080
- Hu W et al. (2012) The Regulation of Multiple p53 Stress Responses is Mediated through MDM2. Genes Cancer. PMID 23150753
- Esposti MD (2002) The roles of Bid. Apoptosis. PMID 12207176
- Filippini1 SE et al. (2013) Breast cancer genes: beyond BRCA1 and BRCA2. Front Biosci. PMID 23747889
- Bouchier-Hayes L (2010) The role of caspase-2 in stress-induced apoptosis. J Cell Mol Med. PMID 20158568
- Srivastava N et al. (2009) Role of H2AX in DNA damage response and human cancers. Mutat Res. PMID 18804552
- Meulmeester E et al. (2005) ATM-mediated phosphorylations inhibit Mdmx/Mdm2 stabilization by HAUSP in favor of p53 activation. Cell Cycle. PMID 16082221
- Hinchcliffe EH et al. (2002) Two for two: Cdk2 and its role in centrosome doubling. Oncogene. PMID 12214244
- Paull TT (2010) Making the best of the loose ends: Mre11/Rad50 complexes and Sae2 promote DNA double-strand break resection. DNA Repair (Amst). PMID 21050828
- Fang L et al. (1999) p21Waf1/Cip1/Sdi1 induces permanent growth arrest with markers of replicative senescence in human tumor cells lacking functional p53. Oncogene. PMID 10362249
- Thacker J (2005) The RAD51 gene family, genetic instability and cancer. Cancer Lett. PMID 15723711
- Ma Z et al. (2013) Knocking down SMC1A inhibits growth and leads to G2/M arrest in human glioma cells. Int J Clin Exp Pathol. PMID 23638217
- Bay JO et al. (2000) [Role of the ATM gene in genetic predisposition to cancer]. Bull Cancer. PMID 10673629
- Gonfloni S et al. (2012) Oxidative Stress, DNA Damage, and c-Abl Signaling: At the Crossroad in Neurodegenerative Diseases? Int J Cell Biol. PMID 22761618
- Thomasova D et al. (2012) p53-independent roles of MDM2 in NF-kB signaling: implications for cancer therapy, wound healing, and autoimmune diseases. Neoplasia. PMID 23308042
- Tanaka T et al. (2007) Cytometry of ATM activation and histone H2AX phosphorylation to estimate extent of DNA damage induced by exogenous agents. Cytometry A. PMID 17622968
- Duan H et al. (1997) RAIDD is a new 'death' adaptor molecule. Nature. PMID 8985253
- Costanzo V (2011) Brca2, Rad51 and Mre11: performing balancing acts on replication forks. DNA Repair (Amst). PMID 21900052
- Lavin MF (2007) ATM and the Mre11 complex combine to recognize and signal DNA double-strand breaks. Oncogene. PMID 18066087
- Jungmichel S et al. (2010) MDC1: The art of keeping things in focus. Chromosoma. PMID 20224865
- Liu VF et al. (1995) Cell cycle checkpoints and repair of ionizing radiation damage. Stem Cells. PMID 7488937
- Mirzayans R et al. (2012) New insights into p53 signaling and cancer cell response to DNA damage: implications for cancer therapy. J Biomed Biotechnol. PMID 22911014
- Gerlitz G (2010) HMGNs, DNA repair and cancer. Biochim Biophys Acta. PMID 20004154
- Ito M (2000) Factors controlling cyclin B expression. Plant Mol Biol. PMID 11089869
- Marine JC et al. (2007) MDMX: from bench to bedside. J Cell Sci. PMID 17251377
- Yasuda H (1992) [Regulation of cell cycle by cdc2 kinase in mammalian cells]. Seikagaku. PMID 1535095
- Fernandez-Vidal A et al. (2008) CDC25A: a rebel within the CDC25 phosphatases family? Anticancer Agents Med Chem. PMID 19075564
- Lenos K et al. (2011) Functions of MDMX in the modulation of the p53-response. J Biomed Biotechnol. PMID 21541195
- Biderman L et al. (2012) Mdm2 and MdmX as Regulators of Gene Expression. Genes Cancer. PMID 23150759
- Blandino G et al. (2004) p73 and p63: why do we still need them? Cell Cycle. PMID 15254416
- Niculescu AB 3rd et al. (1998) Effects of p21(Cip1/Waf1) at both the G1/S and the G2/M cell cycle transitions: pRb is a critical determinant in blocking DNA replication and in preventing endoreduplication. Mol Cell Biol. PMID 9418909
- Rotman G et al. (1997) Ataxia-telangiectasia: is ATM a sensor of oxidative damage and stress? Bioessays. PMID 9363685
- Warmerdam DO et al. (2010) Dealing with DNA damage: relationships between checkpoint and repair pathways. Mutat Res. PMID 20006736
- Draetta G (1990) Cell cycle control in eukaryotes: molecular mechanisms of cdc2 activation. Trends Biochem Sci. PMID 2147521
- Shinohara A et al. (1999) Rad51/RecA protein families and the associated proteins in eukaryotes. Mutat Res. PMID 10526213
- Marignol L et al. (2007) Radiation to control transgene expression in tumors. Cancer Biol Ther. PMID 17611403
- Czornak K et al. (2008) Mystery of DNA repair: the role of the MRN complex and ATM kinase in DNA damage repair. J Appl Genet. PMID 19029686
- Tapia-Alveal C et al. (2009) Regulation of chk1. Cell Div. PMID 19400965
- Brooks CL et al. (2004) Dynamics in the p53-Mdm2 ubiquitination pathway. Cell Cycle. PMID 15254415
- Lehman JA et al. (2012) Integration of DNA damage and repair with murine double-minute 2 (mdm2) in tumorigenesis. Int J Mol Sci. PMID 23208375
- Chen Y et al. (2008) The multiple checkpoint functions of CHK1 and CHK2 in maintenance of genome stability. Front Biosci. PMID 18508566
- Vakifahmetoglu-Norberg H et al. (2010) The unpredictable caspase-2: what can it do? Trends Cell Biol. PMID 20061149
- Krumschnabel G et al. (2009) The enigma of caspase-2: the laymen's view. Cell Death Differ. PMID 19023332
- Lamarche BJ et al. (2010) The MRN complex in double-strand break repair and telomere maintenance. FEBS Lett. PMID 20655309
- Aressy B et al. (2008) Cell cycle control by the CDC25 phosphatases. Anticancer Agents Med Chem. PMID 19075563
- Sahin E et al. (2012) Axis of ageing: telomeres, p53 and mitochondria. Nat Rev Mol Cell Biol. PMID 22588366
- Jang TH et al. (2009) Purification, crystallization and preliminary x-ray crystallographic studies of RAIDD Death-Domain (DD). Int J Mol Sci. PMID 19582216
- Coster G et al. (2010) The cellular response to DNA damage: a focus on MDC1 and its interacting proteins. Nucleus. PMID 21326949
- Nevanlinna H et al. (2006) The CHEK2 gene and inherited breast cancer susceptibility. Oncogene. PMID 16998506
- Francis D (2008) The G2/M transition in eukaryotes. SEB Exp Biol Ser. PMID 18368919
- Caestecker KW et al. (2013) The role of BRCA1 in DNA double-strand repair: past and present. Exp Cell Res. PMID 23200932
- Moroy T et al. (2004) Cyclin E. Int J Biochem Cell Biol. PMID 15147722
- Stiewe T et al. (2002) Role of p73 in malignancy: tumor suppressor or oncogene? Cell Death Differ. PMID 11859406
- Hasselbach L et al. (2005) Characterisation of the promoter region of the human DNA-repair gene Rad51. Eur J Gynaecol Oncol. PMID 16398215
- Janssens S et al. (2005) PIDD mediates NF-kappaB activation in response to DNA damage. Cell. PMID 16360037
- Rufini A et al. (2013) Senescence and aging: the critical roles of p53. Oncogene. PMID 23416979
- Ghosh G et al. (2012) NF-kB regulation: lessons from structures. Immunol Rev. PMID 22435546
- Sunavala-Dossabhoy G et al. (2009) Tousled homolog, TLK1, binds and phosphorylates Rad9; TLK1 acts as a molecular chaperone in DNA repair. DNA Repair (Amst). PMID 18940270
- Thompson LH (2012) Recognition, signaling, and repair of DNA double-strand breaks produced by ionizing radiation in mammalian cells: the molecular choreography. Mutat Res. PMID 22743550
- Li H et al. (1997) Activation of caspase-2 in apoptosis. J Biol Chem. PMID 9261102
- Shen T et al. (2012) The role of Cdc25A in the regulation of cell proliferation and apoptosis. Anticancer Agents Med Chem. PMID 22263797
- Barboule N et al. (1999) Involvement of p21 in the PKC-induced regulation of the G2/M cell cycle transition. FEBS Lett. PMID 10037143
- Chen W et al. (2011) NF-kappaB in lung cancer, a carcinogenesis mediator and a prevention and therapy target. Front Biosci. PMID 21196225
- Enoch T et al. (1995) Cellular responses to DNA damage: cell-cycle checkpoints, apoptosis and the roles of p53 and ATM. Trends Biochem Sci. PMID 8533157
- Kuroda S et al. (2012) Ataxia-telangiectasia mutated and the Mre11-Rad50-NBS1 complex: promising targets for radiosensitization. Acta Med Okayama. PMID 22525466
- Bhoumik A et al. (2007) ATF2 on the double - activating transcription factor and DNA damage response protein. Pigment Cell Res. PMID 17935492
- Muller PA et al. (2013) p53 mutations in cancer. Nat Cell Biol. PMID 23263379
- Dickey JS et al. (2009) H2AX: functional roles and potential applications. Chromosoma. PMID 19707781
- Pinder JB et al. (2013) Reading, writing, and repair: the role of ubiquitin and the ubiquitin-like proteins in DNA damage signaling and repair. Front Genet. PMID 23554604
- Nishina H et al. (2004) Physiological roles of SAPK/JNK signaling pathway. J Biochem. PMID 15496581
- Niida H et al. (2006) DNA damage checkpoints in mammals. Mutagenesis. PMID 16314342
- Hydbring P et al. (2010) Cdk2: a key regulator of the senescence control function of Myc. Aging (Albany NY). PMID 20445224
- Neely KE et al. (2003) Cdc25A regulation: to destroy or not to destroy--is that the only question? Cell Cycle. PMID 12963843
- (2013) [Caspase-2: what do we know today?]. Mol Biol (Mosk). PMID 23808152
- Reinhardt HC et al. (2012) The p53 network: cellular and systemic DNA damage responses in aging and cancer. Trends Genet. PMID 22265392
- Marinoglou K (2012) The role of the DNA damage response kinase ataxia telangiectasia mutated in neuroprotection. Yale J Biol Med. PMID 23239948
- Gozdecka M et al. (2012) The roles of ATF2 (activating transcription factor 2) in tumorigenesis. Biochem Soc Trans. PMID 22260696
- Jacquemont C et al. (2007) The Fanconi anemia pathway and ubiquitin. BMC Biochem. PMID 18047734
- Liebermann DA et al. (2011) Gadd45 stress sensors in malignancy and leukemia. Crit Rev Oncog. PMID 22150313
- Reinhardt HC et al. (2009) Kinases that control the cell cycle in response to DNA damage: Chk1, Chk2, and MK2. Curr Opin Cell Biol. PMID 19230643
- Pei D et al. (2012) Regulation of p53: a collaboration between Mdm2 and Mdmx. Oncotarget. PMID 22410433
- Richardson C (2005) RAD51, genomic stability, and tumorigenesis. Cancer Lett. PMID 15670890
- Marine JC et al. (2004) Mdmx and Mdm2: brothers in arms? Cell Cycle. PMID 15254433
- Pommier Y et al. (2005) Targeting chk2 kinase: molecular interaction maps and therapeutic rationale. Curr Pharm Des. PMID 16101442
- Fernandez-Capetillo O et al. (2003) Focusing on foci: H2AX and the recruitment of DNA-damage response factors. Cell Cycle. PMID 12963833
- Karlsson-Rosenthal C et al. (2006) Cdc25: mechanisms of checkpoint inhibition and recovery. Trends Cell Biol. PMID 16682204
- Canman CE et al. (1994) DNA damage responses: p53 induction, cell cycle perturbations, and apoptosis. Cold Spring Harb Symp Quant Biol. PMID 7587079
- Moldovan GL et al. (2009) How the fanconi anemia pathway guards the genome. Annu Rev Genet. PMID 19686080
- Hu X et al. (2011) Cdc2: a monopotent or pluripotent CDK? Cell Prolif. PMID 21535261
- Vandenabeele P et al. (2010) The role of the kinases RIP1 and RIP3 in TNF-induced necrosis. Sci Signal. PMID 20354226
- Firsanov DV et al. (2011) H2AX phosphorylation at the sites of DNA double-strand breaks in cultivated mammalian cells and tissues. Clin Epigenetics. PMID 22704343
- Barnes DM et al. (1996) P53, apoptosis, and breast cancer. J Mammary Gland Biol Neoplasia. PMID 10887490
- Hale AJ et al. (1996) Apoptosis: molecular regulation of cell death. Eur J Biochem. PMID 8617251
- Wolf F et al. (2007) '... The end of the beginning': cdk1 thresholds and exit from mitosis. Cell Cycle. PMID 17581279
- Gilmore TD et al. (2012) NF-kB: where did it come from and why? Immunol Rev. PMID 22435545
- Nowsheen S et al. (2012) The intersection between DNA damage response and cell death pathways. Exp Oncol. PMID 23070009
- Cornils H et al. (2011) Downstream of human NDR kinases: impacting on c-myc and p21 protein stability to control cell cycle progression. Cell Cycle. PMID 21593588
- Ribe EM et al. (2012) Neuronal caspase 2 activity and function requires RAIDD, but not PIDD. Biochem J. PMID 22515271
- Papadopoulo D et al. (2005) [Fanconi anemia: genes and function(s) revisited]. Med Sci (Paris). PMID 16115458
- Salaun P et al. (2008) Cdk1, Plks, Auroras, and Neks: the mitotic bodyguards. Adv Exp Med Biol. PMID 18497029
- Bhoumik A et al. (2008) ATF2: a transcription factor that elicits oncogenic or tumor suppressor activities. Cell Cycle. PMID 18677098
- Oluwagbemiga LA et al. (2012) Seventeen years after BRCA1: what is the BRCA mutation status of the breast cancer patients in Africa? - a systematic review. Springerplus. PMID 23519070
- Krumschnabel G et al. (2009) Caspase-2: killer, savior and safeguard--emerging versatile roles for an ill-defined caspase. Oncogene. PMID 19581929
- Maas AM et al. (2013) Targeting p73 in cancer. Cancer Lett. PMID 21903324
- Taylor AK et al. (1990) Assignment of the human gene for CREB1 to chromosome 2q32.3-q34. Genomics. PMID 2142119
- McCubrey J et al. (2012) Recent discoveries in the cycling, growing and aging of the p53 field. Aging (Albany NY). PMID 23425920
- Shaul Y et al. (2005) Role of c-Abl in the DNA damage stress response. Cell Res. PMID 15686624
- Wu ZH et al. (2005) PIDD: a switch hitter. Cell. PMID 16360026
- Hinds PW (2003) Cdk2 dethroned as master of S phase entry. Cancer Cell. PMID 12726855
- Stracker TH et al. (2011) The MRE11 complex: starting from the ends. Nat Rev Mol Cell Biol. PMID 21252998
- Kastan MB et al. (1995) P53, cell cycle control and apoptosis: implications for cancer. Cancer Metastasis Rev. PMID 7606818
- Castellino RC et al. (2007) Overexpressed TP73 induces apoptosis in medulloblastoma. BMC Cancer. PMID 17626635
- Ando K et al. (2012) PIDD death-domain phosphorylation by ATM controls prodeath versus prosurvival PIDDosome signaling. Mol Cell. PMID 22854598
- Hollander MC et al. (2002) Genomic instability, centrosome amplification, cell cycle checkpoints and Gadd45a. Oncogene. PMID 12214253
- Heideker J et al. (2007) Phosphatases, DNA damage checkpoints and checkpoint deactivation. Cell Cycle. PMID 18075314
- Manfredi JJ (2010) The Mdm2-p53 relationship evolves: Mdm2 swings both ways as an oncogene and a tumor suppressor. Genes Dev. PMID 20679392
- Tanaka T (2011) [Mechanisms of cellular senescence by tumor suppressor p53]. Nihon Rinsho. PMID 22073591
- Stiewe T et al. (2001) p73 in apoptosis. Apoptosis. PMID 11595834
- Jeggo PA et al. (2011) The role of homologous recombination in radiation-induced double-strand break repair. Radiother Oncol. PMID 21737170
- Enserink JM et al. (2010) An overview of Cdk1-controlled targets and processes. Cell Div. PMID 20465793
- Merry C et al. (2010) Targeting the checkpoint kinase Chk1 in cancer therapy. Cell Cycle. PMID 20023404
- Vasileva A et al. (2013) The DNA damage checkpoint protein RAD9A is essential for male meiosis in the mouse. J Cell Sci. PMID 23788429
- Pichierri P et al. (2004) Fanconi anemia proteins and the s phase checkpoint. Cell Cycle. PMID 15136767
- Qian Y et al. (2013) Senescence regulation by the p53 protein family. Methods Mol Biol. PMID 23296650
- Castro E et al. (2012) The role of BRCA1 and BRCA2 in prostate cancer. Asian J Androl. PMID 22522501
- Guo Y et al. (2002) Caspase-2 induces apoptosis by releasing proapoptotic proteins from mitochondria. J Biol Chem. PMID 11832478